Reaction: diphosphate (MNXM11) + 7,8-dihydroneopterin 3'-phosphate (MNXM1364433) + H(+) (MNXM1) = 7,8-dihydroneopterin 3'-triphosphate (MNXM1369355) + H2O (WATER)
Mass and charge balanced.

The same reaction in each source database:
- KEGG: 7,8-Dihydroneopterin 3'-triphosphate + H2O <=> Dihydroneopterin phosphate + Diphosphate
- MetaCyc: 7,8-dihydroneopterin 3'-triphosphate + H2O => H+ + 7,8-dihydroneopterin 3'-phosphate + diphosphate
- Rhea: 7,8-dihydroneopterin 3'-triphosphate + H2O = 7,8-dihydroneopterin 3'-phosphate + diphosphate + H(+)
- SABIO-RK: H2O + Dihydroneopterin triphosphate = Diphosphate + Dihydroneopterin phosphate

Names: 7,8-dihydroneopterin 3'-triphosphate diphosphohydrolase; dihydroneopterin triphosphate diphosphatase
EC numbers: 3.6.1; 3.6.1.67 (dihydroneopterin triphosphate diphosphatase)
Source identifiers: KEGG R04638, MetaCyc H2NEOPTERINP3PYROPHOSPHOHYDRO-RXN, Rhea 25302, SABIO-RK 10428
MetaNetX MNXR198772
